Reaction: carboxyphosphate (MNXM145844) + NH4(+) (MNXM729302) = 2 H(+) (MNXM1) + carbamate (MNXM742) + phosphate (MNXM9)
Mass and charge balanced.
Compounds:
- carboxyphosphate (MNXM145844; chebi:86994), CHO6P, charge -2, SMILES [H]OP(=O)([O-])OC(=O)[O-]
- NH4(+) (MNXM729302; chebi:28938), H4N, charge 1, SMILES [H][N+]([H])([H])[H]
- H(+) (MNXM1; mnx:PROTON), H, charge 1, SMILES [H+]
- carbamate (MNXM742; chebi:13941), CH2NO2, charge -1, SMILES [H]N([H])C(=O)[O-]
- phosphate (MNXM9; chebi:43474), HO4P, charge -2, SMILES [H]OP(=O)([O-])[O-]

The same reaction in each source database:
- KEGG: Ammonia + Carboxyphosphate <=> Carbamate + Orthophosphate
- MetaCyc: carboxyphosphate + ammonium => carbamate + phosphate + 2 H+
- MetaCyc: carboxyphosphate + ammonia => carbamate + phosphate + H+
- Rhea: carboxyphosphate + NH4(+) = carbamate + phosphate + 2 H(+)
- ModelSEED: NH3 + carboxyphosphate = Phosphate + 2 H+ + Carbamate

Names: carbamoyl-phosphate synthase (glutamine-hydrolyzing)
EC numbers: 6.3.5.5 (carbamoyl-phosphate synthase (glutamine-hydrolyzing))
Source identifiers: KEGG R10949, MetaCyc RXN-16910, MetaCyc RXN-22736, Rhea 46748, ModelSEED rxn45686
MetaNetX MNXR114257
